Relations of Homo sapiens ZNF354B in Comparative Toxicogenomics Database, through Pathway Commons

ZNF354B is affected by (+)-catechin [PMID 24763279]; 2-palmitoylglycerol [PMID 37199045]; cisplatin [PMID 27392435]; copper(II) sulfate [PMID 19549813]; disodium selenite [PMID 18175754]; doxorubicin [PMID 29803840]; hydroquinone O-beta-D-glucopyranoside [PMID 17103032]; perfluorooctane-1-sulfonic acid [PMID 27153767]; phenobarbital [PMID 19159669]; sunitinib [PMID 31533062].